Significantly differentially expressed genes identified by KEGG as involved in toll-like receptor signaling
RNA-seq liver transcriptome analysis reveals an activated MHC-I pathway and an inhibited MHC-II pathway at the early stage of vaccine immunization in zebrafish. Dahai Yang, et al. BMC Genomics. 2012;13:319-319. PMC3583171, F3

Significantly differentially expressed genes identified by KEGG as involved in toll-like receptor signaling. Red: significantly increased expression (fold-change >2); Blue: significantly decreased expression (fold-change <0.5); Green: genes detected both in up- and down-regulated groups; Gray: unchanged expression.

Automatic matches of the figure's words to Danio rerio gene names (unchecked): tollip, fadd, tirap, mpi, mafk
Automatic matches of the figure's words to Homo sapiens gene names (unchecked): TOLLIP, FADD, TIRAP, CD14, 100187907, MPI, MAFK, CD4
Automatic matches of the figure's words to Mus musculus gene names (unchecked): Tollip, Fadd, Tirap, Cd14, Mpi, nd, Mafk, Cd4
